3 reactions in ModelSEED biochemistry, ordered through shared intermediates.

1. RXN-1641.c (rxn23718): 1,2-Diacyl-sn-glycerol + Lecithin <=> 2-Lysophosphatidylcholines + Triacylglycerols. EC 2.3.1.158
2. unnamed reaction (rxn46894): Palmitoyl-CoA + 1-Palmitoylglycerophosphocholine <=> CoA + 1,2-dihexadecanoyl-sn-glycero-3-phosphocholine. dG'0 0.3 +/- 0.6 kcal/mol (eQuilibrator)
3. phospholipase A2 (rxn48083): H2O + 1,2-dihexadecanoyl-sn-glycero-3-phosphocholine => H+ + Palmitate + 1-Palmitoylglycerophosphocholine

The MetaCyc pathway above is phospholipid remodeling (phosphatidylcholine, yeast).
Classes: Phosphatidylcholine Biosynthesis; Phospholipid Biosynthesis; Fatty Acid and Lipid Biosynthesis